Synthesis of AI-2 through the Pfs and LuxS pathway
Communication and autoinduction in the species Listeria monocytogenes. Dominique Garmyn, et al. Commun Integr Biol. 2009 Jul-Aug;2(4):371-374. PMC2734052, F1
